MNXR206697: reaction in the MetaNetX namespace

Reaction: 8(S)-hydroxy-hexadeca-2E,4E,6E,10Z-tetraenoate (MNXM1560386) + H(+) (MNXM1) + NADPH (MNXM738702) = 8(S)-hydroxy-hexadeca-2E,6E,10Z-trienoate (MNXM1560387) + NADP(+) (MNXM5)
Mass and charge balanced.

The same reaction in each source database:
- VMH RE3391M: h + Nicotinamide adenine dinucleotide phosphate - reduced + 8(R)-hydroxy-hexadeca-2E,4E,6E,10Z-tetraenoate => Nicotinamide adenine dinucleotide phosphate + 8(R)-hydroxy-hexadeca-2E,6E,10Z-trienoate
- VMH RE3403M: h + Nicotinamide adenine dinucleotide phosphate - reduced + 8(S)-hydroxy-hexadeca-2E,4E,6E,10Z-tetraenoate => Nicotinamide adenine dinucleotide phosphate + 8(S)-hydroxy-hexadeca-2E,6E,10Z-trienoate
